MNXR129941: reaction in the MetaNetX namespace

Reaction: 2-Aminobenzoyl-KLR (MNXM162274) + HSKQ-N-(2,4-dinitrophenyl)ethylenediamine (MNXM167941) = 2-Aminobenzoyl-KLRHSKQ-N-(2,4-dinitrophenyl)ethylenediamine (MNXM165764) + H2O (WATER)
Not balanced or not checked.
Compounds:
- 2-Aminobenzoyl-KLR (MNXM162274; sabiorkM:25697)
- HSKQ-N-(2,4-dinitrophenyl)ethylenediamine (MNXM167941; sabiorkM:25667)
- 2-Aminobenzoyl-KLRHSKQ-N-(2,4-dinitrophenyl)ethylenediamine (MNXM165764; sabiorkM:25615)
- H2O (WATER; mnx:WATER), H2O, charge 0, SMILES [H]O[H]
EC numbers: 3.4.21

The same reaction in each source database:
- SABIO-RK 10676: H2O + 2-Aminobenzoyl-KLRHSKQ-N-(2,4-dinitrophenyl)ethylenediamine = HSKQ-N-(2,4-dinitrophenyl)ethylenediamine + 2-Aminobenzoyl-KLR
